Candidate Homo sapiens genes, from OCR of the figure and alias matching: LANCL1, LANCL2, SIRT1

Caption: Schematic representation of the role of the ABA-LANCL1/2 system in the response of H9c2 cardiomyocytes to hypoxia. The ABA-LANCL1/2 hormone receptors system is activated by hypoxia in H9c2 cells. Either one of the LANCL proteins can, in turn, activate Akt and the AMPK/PGC-1α/Sirt1 pathway. Both phospho-Akt (Akt-P) and phospho-AMPK (AMPK-P) can phosphorylate and activate eNOS, leading to NO production, which exerts beneficial effects on cell viability and on mitochondrial function (oxidative metabolism and maintenance of the proton gradient). The regulatory pathway was probed by overexpressing or silencing the LANCL proteins, inhibiting or stimulating the activity of Akt and AMPK with specific pharmacologic modulators and by inhibiting NO production via L-NAME.
Paper: The ABA-LANCL1/2 Hormone-Receptors System Protects H9c2 Cardiomyocytes from Hypoxia-Induced Mitochondrial Injury via an AMPK- and NO-Mediated Mechanism. Sonia Spinelli, et al. Cells. 2022 Sep;11(18):2888. PMC9496903, F7
Pathway figure: ABA-LANCL1/2 Hormone-Receptors System Protects H9c2 Cardiomyocytes from Hypoxia-Induced Mitochondrial Injury via an AMPK- and NO-Mediated Mechanism
